# ABCC2 substrate
KEGG drug group DG02861

## Class
- Transporter substrate

## Members
- D00400  Valsartan (JP18/USP/INN)  <JP/US>
- Olmesartan
- D05246  Olmesartan (USAN/INN)
- D01204  Olmesartan medoxomil (JP18/USP)  <JP/US>
- Pravastatin
- D08410  Pravastatin (INN)
- D00893  Pravastatin sodium (JP18/USP)  <JP/US>
- Mitoxantrone
- D08224  Mitoxantrone (INN)
- D02166  Mitoxantrone hydrochloride (JAN/USP)  <JP/US>
